Functions of Viroporins in the Viral Life Cycle and Their Regulation of Host Cell Responses
Functions of Viroporins in the Viral Life Cycle and Their Regulation of Host Cell Responses. Xiaoyan Xia, et al. Front Immunol. 2022;13:890549. PMC9202500, F6

Viroporins regulate host immune responses. viroporins modulate host cell immune responses by interfering with PRRs recognition, interfering with bridging molecules, kinases, and downstream effectors in the innate immune signaling pathway, and interfering with IFN-mediated signaling. Figure adapted from ().

Candidate Homo sapiens genes, from OCR of the figure and alias matching: TRAF3, IRF3, TBK1, MAVS, NOD2, EGFR, IFNK, IFNAR1, IRF9, KPNA1
Candidate Mus musculus genes, from OCR of the figure and alias matching: Traf3, Irf3, Tbk1, Mavs, Nod2, Egfr, Ifnk, Ifnar1, Irf9, Kpna1
